HTCS_Pga regulon
Bacteroides cellulosilyticus DSM 14838, RegPrecise 3

Biological process: Pectic galactan utilization
Effector: Pectic galactan
Regulator family: [Other]
Regulator locus tag: BACCELL_05460
Regulog: HTCS_Pga - Bacteroidaceae
Regulator type: Transcription factor
Regulation mode: activator
Size: 6 genes in 1 operons
Method: comparative genomics reconstruction; positions are relative to the first gene's start codon

Regulated operons:
- ganC-susC_Pga-susD_Pga-BT4669-ganB-bgaA. Site: CATGTCCTTTTTGT-(7)-TATGTCCGATATCT at -100 (score 10.7). Genes: ganC (BACCELL_05455): Predicted endo-1,4-beta-galactosidase (EC 3.2.1.89); susC_Pga (BACCELL_05454): TonB-dependent outer membrane transporter of pectic galactan oligomers; susD_Pga (BACCELL_05453): Outer membrane polysaccharide binding protein for pectic galactan oligomers; BT4669 (BACCELL_05452): Conserved hypothetical protein, secreted, putatively involved in pectic galactan utilization; ganB (BACCELL_05451): Pectic galactan endo-1,4-beta-galactosidase (EC 3.2.1.89); bgaA (BACCELL_05450): Putative beta-galactosidase.
